RIM13 (SGD:S000004763)
Organism: Saccharomyces cerevisiae S288C
Type: Gene Ontology causal activity model

Annotated activities:
- RIM13 has cysteine-type endopeptidase activity [direct assay: PMID 9928935]
- RIM13 acts in protein processing [mutant phenotype: PMID 9928935]
Other statements:
- RIM13 has no recorded location [no data found: GO_REF:0000015]